Ergot alkaloid biosynthesis in Penicillium roqueforti (strain FM164)

Class: Alkaloid biosynthesis

Member: Chanoclavine-I aldehyde reductase fgaOx3, gene fgaOx3, UniProt W6Q9S9, EC 1.3.1.100
  dihydrochanoclavine-I aldehyde + NADP(+) = chanoclavine-I aldehyde + NADPH + H(+) [RHEA:35947] PMID:28902217
  Cofactors: FMN
  Evidence for the pathway: experimental (PMID:28902217)
Member: Tryptophan dimethylallyltransferase ifgA, gene ifgA, UniProt W6QIM8, EC 2.5.1.34
  dimethylallyl diphosphate + L-tryptophan = 4-(3-methylbut-2-enyl)-L-tryptophan + diphosphate [RHEA:14173]
  Function: Tryptophan dimethylallyltransferase; part of the gene cluster that mediates the biosynthesis of isofumigaclavines, fungal ergot alkaloids (PubMed:28620689). The tryptophan dimethylallyltransferase ifgA catalyzes the first step of ergot alkaloid biosynthesis by condensing dimethylallyl diphosphate (DMAP) and tryptophan to form 4-dimethylallyl-L-tryptophan (PubMed:28620689). The second step is catalyzed by the methyltransferase ifgB that methylates 4-dimethylallyl-L-tryptophan in the presence of S-adenosyl-L-methionine, resulting in the formation of N-methyl-dimethylallyl-L-tryptophan (PubMed:28620689). The catalase ifgD and the FAD-dependent oxidoreductase ifgC then transform N-methyl-dimethylallyl-L-tryptophan to chanoclavine-I which is further oxidized by ifgE in the presence of NAD(+), resulting in the formation of chanoclavine-I aldehyde (PubMed:28902217). The chanoclavine-I aldehyde reductases ifgG and/or fgaOx3 reduce chanoclavine-I aldehyde to dihydrochanoclavine-I aldehyde that spontaneously dehydrates to form 6,8-dimethyl-6,7-didehydroergoline (PubMed:28620689, PubMed:28902217). The festuclavine dehydrogenases ifgF1 and/or ifgF2 then catalyze the reduction of 6,8-dimethyl-6,7-didehydroergoline to form festuclavine (PubMed:28620689). Hydrolysis of festuclavine by a yet undetermined cytochrome P450 monooxygenase (called ifgH) then leads to the formation of isofumigaclavine B which is in turn acetylated by ifgI to isofumigaclavine A (PubMed:28620689). Penicillium roqueforti has interestingly at least two sets of genes for the consumption of chanoclavine-I aldehyde on three different loci, the OYEs ifgG/fgaOx3 and the festuclavine synthase homologs ifgF1/ifgF2 (PubMed:28620689, PubMed:28902217). The reason for the duplication of these genes is unclear, probably to ensure the conversion of chanoclavine-I aldehyde by differential gene expression under various environmental conditions (PubMed:28902217).
  Evidence for the pathway: experimental (PMID:28620689)
Member: 4-dimethylallyltryptophan N-methyltransferase ifgB, gene ifgB, UniProt W6QL00, EC 2.1.1.261
  4-(3-methylbut-2-enyl)-L-tryptophan + S-adenosyl-L-methionine = 4-(3-methylbut-2-enyl)-L-abrine + S-adenosyl-L-homocysteine + H(+) [RHEA:34435]
  Evidence for the pathway: curator inference (PMID:28620689)
Member: FAD-linked oxidoreductase ifgC, gene ifgC, UniProt W6R4D7, EC 1.-.-.-
  Cofactors: FAD
  Function: FAD-linked oxidoreductase; part of the gene cluster that mediates the biosynthesis of isofumigaclavines, fungal ergot alkaloids (PubMed:28620689). The tryptophan dimethylallyltransferase ifgA catalyzes the first step of ergot alkaloid biosynthesis by condensing dimethylallyl diphosphate (DMAP) and tryptophan to form 4-dimethylallyl-L-tryptophan (PubMed:28620689). The second step is catalyzed by the methyltransferase ifgB that methylates 4-dimethylallyl-L-tryptophan in the presence of S-adenosyl-L-methionine, resulting in the formation of N-methyl-dimethylallyl-L-tryptophan (PubMed:28620689). The catalase ifgD and the FAD-dependent oxidoreductase ifgC then transform N-methyl-dimethylallyl-L-tryptophan to chanoclavine-I which is further oxidized by ifgE in the presence of NAD(+), resulting in the formation of chanoclavine-I aldehyde (PubMed:28902217). The chanoclavine-I aldehyde reductases ifgG and/or fgaOx3 reduce chanoclavine-I aldehyde to dihydrochanoclavine-I aldehyde that spontaneously dehydrates to form 6,8-dimethyl-6,7-didehydroergoline (PubMed:28620689, PubMed:28902217). The festuclavine dehydrogenases ifgF1 and/or ifgF2 then catalyze the reduction of 6,8-dimethyl-6,7-didehydroergoline to form festuclavine (PubMed:28620689). Hydrolysis of festuclavine by a yet undetermined cytochrome P450 monooxygenase (called ifgH) then leads to the formation of isofumigaclavine B which is in turn acetylated by ifgI to isofumigaclavine A (PubMed:28620689). Penicillium roqueforti has interestingly at least two sets of genes for the consumption of chanoclavine-I aldehyde on three different loci, the OYEs ifgG/fgaOx3 and the festuclavine synthase homologs ifgF1/ifgF2 (PubMed:28620689, PubMed:28902217). The reason for the duplication of these genes is unclear, probably to ensure the conversion of chanoclavine-I aldehyde by differential gene expression under various environmental conditions (PubMed:28902217).
  Evidence for the pathway: curator inference (PMID:28620689)
Member: Catalase ifgD, gene ifgD, UniProt W6QJS4, EC 1.11.-.-
  Cofactors: heme
  Function: Catalase; part of the gene cluster that mediates the biosynthesis of isofumigaclavines, fungal ergot alkaloids (PubMed:28620689). The tryptophan dimethylallyltransferase ifgA catalyzes the first step of ergot alkaloid biosynthesis by condensing dimethylallyl diphosphate (DMAP) and tryptophan to form 4-dimethylallyl-L-tryptophan (PubMed:28620689). The second step is catalyzed by the methyltransferase ifgB that methylates 4-dimethylallyl-L-tryptophan in the presence of S-adenosyl-L-methionine, resulting in the formation of N-methyl-dimethylallyl-L-tryptophan (PubMed:28620689). The catalase ifgD and the FAD-dependent oxidoreductase ifgC then transform N-methyl-dimethylallyl-L-tryptophan to chanoclavine-I which is further oxidized by ifgE in the presence of NAD(+), resulting in the formation of chanoclavine-I aldehyde (PubMed:28902217). The chanoclavine-I aldehyde reductases ifgG and/or fgaOx3 reduce chanoclavine-I aldehyde to dihydrochanoclavine-I aldehyde that spontaneously dehydrates to form 6,8-dimethyl-6,7-didehydroergoline (PubMed:28620689, PubMed:28902217). The festuclavine dehydrogenases ifgF1 and/or ifgF2 then catalyze the reduction of 6,8-dimethyl-6,7-didehydroergoline to form festuclavine (PubMed:28620689). Hydrolysis of festuclavine by a yet undetermined cytochrome P450 monooxygenase (called ifgH) then leads to the formation of isofumigaclavine B which is in turn acetylated by ifgI to isofumigaclavine A (PubMed:28620689). Penicillium roqueforti has interestingly at least two sets of genes for the consumption of chanoclavine-I aldehyde on three different loci, the OYEs ifgG/fgaOx3 and the festuclavine synthase homologs ifgF1/ifgF2 (PubMed:28620689, PubMed:28902217). The reason for the duplication of these genes is unclear, probably to ensure the conversion of chanoclavine-I aldehyde by differential gene expression under various environmental conditions (PubMed:28902217).
  Evidence for the pathway: curator inference (PMID:28620689)
Member: Chanoclavine-I dehydrogenase ifgE, gene ifgE, UniProt W6QIM3, EC 1.1.1.-
  Function: Chanoclavine-I dehydrogenase; part of the gene cluster that mediates the biosynthesis of isofumigaclavines, fungal ergot alkaloids (PubMed:28620689, PubMed:28902217). The tryptophan dimethylallyltransferase ifgA catalyzes the first step of ergot alkaloid biosynthesis by condensing dimethylallyl diphosphate (DMAP) and tryptophan to form 4-dimethylallyl-L-tryptophan (PubMed:28620689). The second step is catalyzed by the methyltransferase ifgB that methylates 4-dimethylallyl-L-tryptophan in the presence of S-adenosyl-L-methionine, resulting in the formation of N-methyl-dimethylallyl-L-tryptophan (PubMed:28620689). The catalase ifgD and the FAD-dependent oxidoreductase ifgC then transform N-methyl-dimethylallyl-L-tryptophan to chanoclavine-I which is further oxidized by ifgE in the presence of NAD(+), resulting in the formation of chanoclavine-I aldehyde (PubMed:28902217). The chanoclavine-I aldehyde reductases ifgG and/or fgaOx3 reduce chanoclavine-I aldehyde to dihydrochanoclavine-I aldehyde that spontaneously dehydrates to form 6,8-dimethyl-6,7-didehydroergoline (PubMed:28620689, PubMed:28902217). The festuclavine dehydrogenases ifgF1 and/or ifgF2 then catalyze the reduction of 6,8-dimethyl-6,7-didehydroergoline to form festuclavine (PubMed:28620689). Hydrolysis of festuclavine by a yet undetermined cytochrome P450 monooxygenase (called ifgH) then leads to the formation of isofumigaclavine B which is in turn acetylated by ifgI to isofumigaclavine A (PubMed:28620689). Penicillium roqueforti has interestingly at least two sets of genes for the consumption of chanoclavine-I aldehyde on three different loci, the OYEs ifgG/fgaOx3 and the festuclavine synthase homologs ifgF1/ifgF2 (PubMed:28620689, PubMed:28902217). The reason for the duplication of these genes is unclear, probably to ensure the conversion of chanoclavine-I aldehyde by differential gene expression under various environmental conditions (PubMed:28902217).
  Evidence for the pathway: experimental (PMID:28902217)
Member: Festuclavine synthase I, gene ifgF1, UniProt W6QRI9, EC 1.5.1.44
  festuclavine + NAD(+) = 6,8-dimethyl-6,7-didehydroergoline + NADH + H(+) [RHEA:34055]
  Evidence for the pathway: curator inference (PMID:28620689)
Member: Festuclavine synthase II, gene ifgF2, UniProt W6Q1E9, EC 1.5.1.44
  festuclavine + NAD(+) = 6,8-dimethyl-6,7-didehydroergoline + NADH + H(+) [RHEA:34055]
  Function: Festuclavine synthase; part of the gene cluster that mediates the biosynthesis of isofumigaclavines, fungal ergot alkaloids (PubMed:28620689). The tryptophan dimethylallyltransferase ifgA catalyzes the first step of ergot alkaloid biosynthesis by condensing dimethylallyl diphosphate (DMAP) and tryptophan to form 4-dimethylallyl-L-tryptophan (PubMed:28620689). The second step is catalyzed by the methyltransferase ifgB that methylates 4-dimethylallyl-L-tryptophan in the presence of S-adenosyl-L-methionine, resulting in the formation of N-methyl-dimethylallyl-L-tryptophan (PubMed:28620689). The catalase ifgD and the FAD-dependent oxidoreductase ifgC then transform N-methyl-dimethylallyl-L-tryptophan to chanoclavine-I which is further oxidized by ifgE in the presence of NAD(+), resulting in the formation of chanoclavine-I aldehyde (PubMed:28902217). The chanoclavine-I aldehyde reductases ifgG and/or fgaOx3 reduce chanoclavine-I aldehyde to dihydrochanoclavine-I aldehyde that spontaneously dehydrates to form 6,8-dimethyl-6,7-didehydroergoline (PubMed:28620689, PubMed:28902217). The festuclavine dehydrogenases ifgF1 and/or ifgF2 then catalyze the reduction of 6,8-dimethyl-6,7-didehydroergoline to form festuclavine (PubMed:28620689). Hydrolysis of festuclavine by a yet undetermined cytochrome P450 monooxygenase (called ifgH) then leads to the formation of isofumigaclavine B which is in turn acetylated by ifgI to isofumigaclavine A (PubMed:28620689). Penicillium roqueforti has interestingly at least two sets of genes for the consumption of chanoclavine-I aldehyde on three different loci, the OYEs ifgG/fgaOx3 and the festuclavine synthase homologs ifgF1/ifgF2 (PubMed:28620689, PubMed:28902217). The reason for the duplication of these genes is unclear, probably to ensure the conversion of chanoclavine-I aldehyde by differential gene expression under various environmental conditions (PubMed:28902217).
  Evidence for the pathway: curator inference (PMID:28620689)
Member: Chanoclavine-I aldehyde reductase ifgG, gene ifgGI, UniProt W6Q2D7, EC 1.3.1.100
  dihydrochanoclavine-I aldehyde + NADP(+) = chanoclavine-I aldehyde + NADPH + H(+) [RHEA:35947]
  Cofactors: FMN
  Function: Chanoclavine-I aldehyde reductase; part of the gene cluster that mediates the biosynthesis of isofumigaclavines, fungal ergot alkaloids (PubMed:28620689). The tryptophan dimethylallyltransferase ifgA catalyzes the first step of ergot alkaloid biosynthesis by condensing dimethylallyl diphosphate (DMAP) and tryptophan to form 4-dimethylallyl-L-tryptophan (PubMed:28620689). The second step is catalyzed by the methyltransferase ifgB that methylates 4-dimethylallyl-L-tryptophan in the presence of S-adenosyl-L-methionine, resulting in the formation of N-methyl-dimethylallyl-L-tryptophan (PubMed:28620689). The catalase ifgD and the FAD-dependent oxidoreductase ifgC then transform N-methyl-dimethylallyl-L-tryptophan to chanoclavine-I which is further oxidized by ifgE in the presence of NAD(+), resulting in the formation of chanoclavine-I aldehyde (PubMed:28902217). The chanoclavine-I aldehyde reductases ifgG and/or fgaOx3 reduce chanoclavine-I aldehyde to dihydrochanoclavine-I aldehyde that spontaneously dehydrates to form 6,8-dimethyl-6,7-didehydroergoline (PubMed:28620689, PubMed:28902217). The festuclavine dehydrogenases ifgF1 and/or ifgF2 then catalyze the reduction of 6,8-dimethyl-6,7-didehydroergoline to form festuclavine (PubMed:28620689). Hydrolysis of festuclavine by a yet undetermined cytochrome P450 monooxygenase (called ifgH) then leads to the formation of isofumigaclavine B which is in turn acetylated by ifgI to isofumigaclavine A (PubMed:28620689). Penicillium roqueforti has interestingly at least two sets of genes for the consumption of chanoclavine-I aldehyde on three different loci, the OYEs ifgG/fgaOx3 and the festuclavine synthase homologs ifgF1/ifgF2 (PubMed:28620689, PubMed:28902217). The reason for the duplication of these genes is unclear, probably to ensure the conversion of chanoclavine-I aldehyde by differential gene expression under various environmental conditions (PubMed:28902217).
  Evidence for the pathway: curator inference (PMID:28620689)
Member: Fumigaclavine B O-acetyltransferase ifgI, gene ifgI, UniProt W6Q0S4, EC 2.3.1.205
  fumigaclavine B + acetyl-CoA = fumigaclavine A + CoA [RHEA:34267]
  Function: Fumigaclavine B O-acetyltransferase; part of the gene cluster that mediates the biosynthesis of isofumigaclavines, fungal ergot alkaloids (PubMed:28620689). The tryptophan dimethylallyltransferase ifgA catalyzes the first step of ergot alkaloid biosynthesis by condensing dimethylallyl diphosphate (DMAP) and tryptophan to form 4-dimethylallyl-L-tryptophan (PubMed:28620689). The second step is catalyzed by the methyltransferase ifgB that methylates 4-dimethylallyl-L-tryptophan in the presence of S-adenosyl-L-methionine, resulting in the formation of N-methyl-dimethylallyl-L-tryptophan (PubMed:28620689). The catalase ifgD and the FAD-dependent oxidoreductase ifgC then transform N-methyl-dimethylallyl-L-tryptophan to chanoclavine-I which is further oxidized by ifgE in the presence of NAD(+), resulting in the formation of chanoclavine-I aldehyde (PubMed:28902217). The chanoclavine-I aldehyde reductases ifgG and/or fgaOx3 reduce chanoclavine-I aldehyde to dihydrochanoclavine-I aldehyde that spontaneously dehydrates to form 6,8-dimethyl-6,7-didehydroergoline (PubMed:28620689, PubMed:28902217). The festuclavine dehydrogenases ifgF1 and/or ifgF2 then catalyze the reduction of 6,8-dimethyl-6,7-didehydroergoline to form festuclavine (PubMed:28620689). Hydrolysis of festuclavine by a yet undetermined cytochrome P450 monooxygenase (called ifgH) then leads to the formation of isofumigaclavine B which is in turn acetylated by ifgI to isofumigaclavine A (PubMed:28620689). Penicillium roqueforti has interestingly at least two sets of genes for the consumption of chanoclavine-I aldehyde on three different loci, the OYEs ifgG/fgaOx3 and the festuclavine synthase homologs ifgF1/ifgF2 (PubMed:28620689, PubMed:28902217). The reason for the duplication of these genes is unclear, probably to ensure the conversion of chanoclavine-I aldehyde by differential gene expression under various environmental conditions (PubMed:28902217).
  Evidence for the pathway: curator inference (PMID:28620689)
